A KEGG ortholog group

Reactions catalysed
  Carbonic acid <=> CO2 + H2O (R00132)
  HCO3- + H+ <=> CO2 + H2O (R10092)

Pathways
  Nitrogen metabolism (map00910)
  Metabolic pathways (map01100)

Functional classification
  Enzymes > 4. Lyases > 4.2  Carbon-oxygen lyases > 4.2.1  Hydro-lyases > 4.2.1.1  this ortholog

Name of this ortholog: carbonic anhydrase
KEGG ortholog K01673
Symbol: cynT, can
EC: 4.2.1.1

Genes in model organisms
  Drosophila melanogaster (fruit fly): CAHbeta
  Caenorhabditis elegans (nematode): bca-1, bca-2
  Saccharomyces cerevisiae (budding yeast): NCE103
  Arabidopsis thaliana (thale cress): BCA3, BCA6, BCA4, CA1, BCA5, CA2
  Escherichia coli K-12 MG1655: can, cynT
  Bacillus subtilis subsp. subtilis 168: ytiB, yvdA
  Schizosaccharomyces pombe (fission yeast): nce103
  Oryza sativa japonica (Japanese rice): 4326583, 4347305, 9266472
  Mycobacterium tuberculosis H37Rv: canA, Rv3273, canB
  Pseudomonas aeruginosa PAO1: PA0102, cynT, PA4676
  Synechocystis sp. PCC 6803: icfA

Cross-references
  COG: COG0288
  GO: 0004089

References
  Suarez Covarrubias A et al. Structure and function of carbonic anhydrases from Mycobacterium tuberculosis. J Biol Chem 280:18782-9 (2005) doi:10.1074/jbc.M414348200
  Guilloton MB et al. Carbonic anhydrase in Escherichia coli. A product of the cyn operon. J Biol Chem 267:3731-4 (1992) PMID:1740425
  Syrjanen L et al. Characterization of the first beta-class carbonic anhydrase from an arthropod (Drosophila melanogaster) and phylogenetic analysis of beta-class carbonic anhydrases in invertebrates. BMC Biochem 11:28 (2010) doi:10.1186/1471-2091-11-28
